# gadW regulon

Organism: Escherichia coli str. K-12 substr. MG1655
Source: Abasy Atlas

Activated targets (4):
- gadE (b3512), GadE DNA-binding transcriptional activator: strong evidence
- gadF, ncRNA: strong evidence
- mdtE (b3513), MdtEF-TolC multidrug efflux transport system - membrane fusion protein: strong evidence
- mdtF (b3514), MdtEF-TolC multidrug efflux transport system - permease subunit: strong evidence

Repressed targets (4):
- slp (b3506), starvation lipoprotein: strong evidence
- b4452, ncRNA: strong evidence
- gadW (b3515), GadW DNA-binding transcriptional dual regulator: strong evidence
- dctR (b3507), predicted DNA-binding transcriptional regulator: strong evidence

Targets with both effects (7):
- yhiD (b3508), predicted Mg(2+) transport ATPase: strong evidence
- hdeA (b3510), acid-resistance protein, possible chaperone: strong evidence
- gadA (b3517), glutamate decarboxylase A subunit: strong evidence
- gadB (b1493), glutamate decarboxylase B subunit: strong evidence
- gadC (b1492), glutamic acid:4-aminobutyrate antiporter: strong evidence
- gadX (b3516), GadX DNA-binding transcriptional dual regulator: strong evidence
- hdeB (b3509), acid stress chaperone: strong evidence

Regulator gene: b3515, DNA-binding transcriptional dual regulator GadW
